CXXC5 (CXXC finger protein 5)
Homo sapiens, CollecTRI2

Regulator class: DNA-binding transcription factor
Content: signed links from curated resources and from text mining of abstracts (ExTRI2); counts in brackets are statements of an increase or a decrease

Activated targets (7):
- HSD17B13 (hydroxysteroid 17-beta dehydrogenase 13): ExTRI2; PMID 1576998
- IRF7 (interferon regulatory factor 7): ExTRI2; PMID 28416650
- KDR (kinase insert domain receptor): ExTRI2 (6 up, 0 down); PMID 24136587
- MBP (myelin basic protein): ExTRI2; PMID 26462610
- SMAD7 (SMAD family member 7): ExTRI2 (3 up, 0 down); PMID 33241676
- TNF (tumor necrosis factor): ExTRI2 (2 up, 0 down); PMID 23906331
- TP53 (tumor protein p53): ExTRI2 (2 up, 0 down); PMID 19557330

Repressed targets (13):
- KIT (KIT proto-oncogene, receptor tyrosine kinase): ExTRI2; PMID 25605239
- CTNNB1 (catenin beta 1): ExTRI2; PMID 36450849, 26056233
- FOXL2 (forkhead box L2): ExTRI2; PMID 22544055
- CD40 (CD40 molecule): ExTRI2 (0 up, 2 down); PMID 32337277
- ACTA2 (actin alpha 2, smooth muscle): ExTRI2; PMID 32337277
- CD274 (CD274 molecule): ExTRI2; PMID 36539038
- TSC22D1 (TSC22 domain family member 1): ExTRI2; PMID 25605239
- AXIN2 (axin 2): ExTRI2 (0 up, 2 down); PMID 19001364
- CD40LG (CD40 ligand): ExTRI2 (0 up, 2 down); PMID 26896487, 32337277
- TSC1 (TSC complex subunit 1): ExTRI2 (0 up, 2 down); PMID 36539038
- KRT14 (keratin 14): ExTRI2; PMID 26056233
- ANGPT1 (angiopoietin 1): ExTRI2; PMID 25605239
- MYCL (MYCL proto-oncogene, bHLH transcription factor): ExTRI2 (0 up, 3 down); PMID 34621736

Targets with no sign in the literature, given a negative sign by the database's default rules (4):
- ACTA1 (actin alpha 1, skeletal muscle): ExTRI2; PMID 26056233
- CASP3 (caspase 3): ExTRI2; PMID 23906331
- CASP8 (caspase 8): ExTRI2; PMID 23906331
- ID1 (inhibitor of DNA binding 1): ExTRI2; PMID 33750801
